# RNF146
Type: protein
Organism: Homo sapiens
Identifier: Q9NTX7
Protein name: E3 ubiquitin-protein ligase RNF146

Curated causal relations that act on it:
- TNKS (Poly [ADP-ribose] polymerase tankyrase-1) up-regulates the activity of RNF146 (indirect).
  Evidence (PMID 21478859; Homo sapiens, HEK-293 cell): Here, we identify RNF146, a RING-domain E3 ubiquitin ligase, as a positive regulator of Wnt signalling. RNF146 promotes Wnt signalling by mediating tankyrase-dependent degradation of axin. Mechanistically, RNF146 directly interacts with poly(ADP-ribose) through its WWE domain, and promotes degradation of PARsylated proteins. Using proteomics approaches, we have identified BLZF1 and CASC3 as further substrates targeted by tankyrase and RNF146 for degradation.
- TNKS2 (Poly [ADP-ribose] polymerase tankyrase-2) up-regulates the activity of RNF146 (indirect).
  Evidence (PMID 21478859; Homo sapiens, HEK-293 cell): Here, we identify RNF146, a RING-domain E3 ubiquitin ligase, as a positive regulator of Wnt signalling. RNF146 promotes Wnt signalling by mediating tankyrase-dependent degradation of axin. Mechanistically, RNF146 directly interacts with poly(ADP-ribose) through its WWE domain, and promotes degradation of PARsylated proteins. Using proteomics approaches, we have identified BLZF1 and CASC3 as further substrates targeted by tankyrase and RNF146 for degradation.
- Ub:E2 (complex: E2 conjugating enzyme, Ubiquitin) up-regulates the activity of RNF146 by ubiquitination.
  Evidence (PMID 34199813; Homo sapiens): The ubiquitination process is mediated sequentially by three classes of enzymes consisting of a Ub-activating enzyme E1, a Ub-conjugating enzyme E2, and a Ub ligase E3. Ub is first activated by E1 in an adenosine 5′-triphosphate (ATP)-dependent manner t
- RNF146 (E3 ubiquitin-protein ligase RNF146) down-regulates the quantity of RNF146 by ubiquitination.
  Evidence (PMID 21799911; Homo sapiens, HEK-293 cell): We show that RNF146, tankyrase, and Axin form a protein complex, and that RNF146 mediates ubiquitylation of all three proteins to target them for proteasomal degradation.